A lipid-related gene of Arabidopsis thaliana (LIPID MAPS Proteome Database).

EC Number: 3.1.1.-
Similarity: Belongs to the 'GDSL' lipolytic enzyme family. {ECO:0000305}.
Subcellular Location: Secreted {ECO:0000305}.
BioCyc pathways: triacylglycerol degradation
GO function: hydrolase activity, acting on ester bonds (IEA)
GO process: lipid catabolic process (IEA)
GO component: extracellular region (IEA)
Domains: Lipase, GDSL

The entry described above is AT2G04570, GDSL esterase/lipase (Arabidopsis thaliana).